Pathway figure: Rac1 signaling pathways and their biological significance
Paper: Rac1 Signaling: From Intestinal Homeostasis to Colorectal Cancer Metastasis. Larissa Kotelevets, et al. Cancers (Basel). 2020 Mar;12(3):665. PMC7140047, F2
Candidate Homo sapiens genes, from OCR of the figure and alias matching: RAC1, LIMK1, LIMK2, PLK1, BAD, NOXA1, PTEN, RHOA, RHO, STAT3

Caption: Schematic representation of Rac1 signaling pathways and their biological significance. Rac1 upstream regulators: the Rac1 activating and inhibitory pathways are represented in red and in green respectively. Rac1 interacting partners and downstream effectors: transcription factors are represented in brown, effector molecules in black, pathways involved in cytoskeleton remodeling and cell migration in blue, and ROS pathway in Red.
